# CUL3-HRT1-ELC1-ELA1 ubiquitin ligase complex
Organism: Saccharomyces cerevisiae S288C
Complex Portal accession: CPX-1837
Also called: Elc1/Ela1/Cul3/Hrt1 ubiquitin ligase complex; ELA1-ELC1 complex; Elc1/Ela1 complex

Ubiquitin ligase complex. Required for lysine 48-linked polyubiquitylation of Rpb1, the largest subunit of RNA polymerase II, which targets Pol II for proteasomal degradation, removing stalled RNA polymerase II from a DNA lesion site enabling the repair machinery to bind.

Gene Ontology: ubiquitin-dependent protein catabolic process (GO:0006511); nucleotide-excision repair (GO:0006289); Cul3-RING ubiquitin ligase complex (GO:0031463); ubiquitin-protein transferase activity (GO:0004842)

Components:
1. CUL3 (Cullin-3, UniProt P53202)
2. ELA1 (Elongin-A, UniProt P53861)
3. ELC1 (Elongin-C, UniProt Q03071)
4. HRT1 (RING-box protein HRT1, UniProt Q08273)

Evidence: biological system reconstruction evidence based on inference from background scientific knowledge used in manual assertion (ECO:0005547)